Regulon: BglR regulon
Species: Shewanella piezotolerans WP3
Database: RegPrecise 3
Biological process: Beta-glucosides utilization
Effector: Beta-glucoside
Regulator family: LacI
Regulator locus tag: swp_1632
Regulog: BglR - Shewanellaceae
Regulator type: Transcription factor
Regulation mode: repressor
Size: 10 genes in 4 operons
Method: comparative genomics reconstruction; positions are relative to the first gene's start codon

Regulated operons:
Operon glcP-bglA2-lamA
  Sites: AATGAAAGCGCTTACATT at -252 (score 6.9); AATGAAAGCGCTTACATT at -191 (score 6.9)
  glcP (swp_1636): Predicted glucose transporter in beta-glucoside utilization gene cluster
  bglA2 (swp_1637): Periplasmic beta-glucosidase (EC 3.2.1.21)
  lamA (swp_1638): Beta-glucanase precursor (EC 3.2.1.73)
Operon bglA1-bglT-bglR
  Sites: AATGTAAGCGCTTTCATT at -294 (score 6.9); AATGTAAGCGCTTTCATT at -233 (score 6.9)
  bglA1 (swp_1634): Cytoplasmic beta-glucosidase (EC 3.2.1.21)
  bglT (swp_1633): Predicted beta-glucoside transporter, GPH family
  bglR (swp_1632): Transcriptional regulator of beta-glucosides utilization, LacI family
Operon bglT2-celP-gntK
  Site: AATGTAAGCGGTTACATT at -100 (score 6.5)
  bglT2 (swp_4298): Sugar:cation symporter family protein
  celP (swp_4297): Cellobiose phosphorylase
  gntK (swp_4296): Gluconokinase (EC 2.7.1.12)
Operon omp(Bgl)
  Sites: TGTGTAAGCGCTTACAAA at -108 (score 5.5); TTTGTAAGCGCTTACATT at -63 (score 6.3)
  omp(Bgl) (swp_1631): Predicted beta-glucoside specific TonB-dependent outer membrane receptor
